Pathway figure: Graphical representation showing the interactions between different cancer types, medicinal plants, and signaling pathways
Paper: Exploring the Cancer Therapeutic Potential of Traditional Medicinal Plants by Modulating the Apoptotic Pathway. Mithila Kulkarni, et al. Biomed Res Int. 2026;2026(NA). PMC13107168, F2
Automatic matches of the figure's words to Homo sapiens gene names (unchecked): CENPF, CDK3, PCNA, CTNNB1, PTEN, MTOR, MMP2, STAT3, TNF

Caption: Graphical representation showing the interactions between different cancer types, medicinal plants, and signaling pathways. Each colored circle represents the connection between a plant and the signaling pathway it regulates, whereas each colored triangle represents the link between specific cancers (or the affected organ) and the plants implicated in their modulation. Together, the diagram highlights how plant‐derived compounds influence key oncogenic pathways across multiple cancer types
